Relations of Homo sapiens GXYLT1 in KEGG, through Pathway Commons
Pathway Commons derived these pairs by rule from the database's reactions. Any PMIDs belong to those reactions, and may not test the pair.

GXYLT1 catalyses a step that follows the step catalysed by A4GALT; ABO; ALG13; ALG14; ALG5; B3GALNT1; B3GALT1; B3GALT2; B3GALT4; B3GALT5; B3GALT6; B3GAT2; B3GNT3; B3GNT5; B3GNT6; B4GALNT1; B4GALT1; B4GALT2; B4GALT4; B4GALT5; B4GALT7; B4GAT1; C1GALT1; CHPF2; CHSY1.
GXYLT1 catalyses a step that follows the step catalysed by CSGALNACT2; DPM2; EXT1; EXTL1; EXTL3; GALNT4; GBGT1; GCNT1; GCNT2; GCNT3; GCNT4; MGAT1; MGAT2; MGAT3; MGAT4B; MGAT4C; MGAT5; PIGA; PIGC; PIGH; PIGP; PIGQ; PIGY; XYLT1; XYLT2.
GXYLT1 catalyses a step that precedes the step catalysed by A4GALT; ABO; ALG13; ALG14; ALG5; B3GALNT1; B3GALT4; B3GALT5; B3GNT6; B4GALNT1; C1GALT1; CHPF2; CHSY1; CSGALNACT2; DPM2; EXT1; EXTL1; EXTL3; GALNT4; GBGT1; GCNT1; GCNT3; GCNT4; MGAT1; MGAT2.
GXYLT1 catalyses a step that precedes the step catalysed by MGAT3; MGAT4B; MGAT4C; MGAT5; PIGA; PIGC; PIGH; PIGP; PIGQ; PIGY; XYLT1; XYLT2.